MNXR113080: GDP-mannose:D-glycerate 2-alpha-D-mannosyltransferase

Reaction: GDP (MNXM1103285) + H(+) (MNXM1) + (2R)-2-O-(alpha-D-mannosyl)-glycerate (MNXM730320) = GDP-alpha-D-mannose (MNXM1104188) + (R)-glycerate (MNXM1136254)
Mass and charge balanced.
Compounds:
- GDP (MNXM1103285; chebi:58189), C10H12N5O11P2, charge -3, SMILES NC1=NC2=C(N=CN2[C@@H]2O[C@H](COP(=O)([O-])OP(=O)([O-])[O-])[C@@H](O)[C@H]2O)C(=O)N1
- H(+) (MNXM1; mnx:PROTON), H, charge 1, SMILES [H+]
- (2R)-2-O-(alpha-D-mannosyl)-glycerate (MNXM730320; chebi:57541), C9H15O9, charge -1, SMILES O=C([O-])[C@@H](CO)O[C@H]1O[C@H](CO)[C@@H](O)[C@H](O)[C@@H]1O
- GDP-alpha-D-mannose (MNXM1104188; chebi:57527), C16H23N5O16P2, charge -2, SMILES NC1=NC2=C(N=CN2[C@@H]2O[C@H](COP(=O)([O-])OP(=O)([O-])O[C@H]3O[C@H](CO)[C@@H](O)[C@H](O)[C@@H]3O)[C@@H](O)[C@H]2O)C(=O)N1
- (R)-glycerate (MNXM1136254; chebi:16659), C3H5O4, charge -1, SMILES O=C([O-])[C@H](O)CO
EC numbers: 2.4.1.269 (mannosylglycerate synthase)

The same reaction in each source database:
- KEGG R09666 (GDP-mannose:D-glycerate 2-alpha-D-mannosyltransferase): GDP-mannose + D-Glycerate <=> GDP + 2-O-(alpha-D-Mannosyl)-D-glycerate
- MetaCyc RXN-8849: GDP-alpha-D-mannose + D-glycerate => H+ + 2-O-(alpha-D-mannosyl)-D-glycerate + GDP
- Rhea 30639: (R)-glycerate + GDP-alpha-D-mannose = (2R)-2-O-(alpha-D-mannosyl)-glycerate + GDP + H(+)
- ModelSEED rxn16509 (GDP-mannose:D-glycerate 2-alpha-D-mannosyltransferase; R09666; mannosylglycerate synthase): GDP-mannose + Glycerate = GDP + alpha-Mannosylglycerate
